EC 6.7.1.1: 3-amino-2-hydroxy-4-methoxybenzoate diazotase

Reaction catalysed:
- 3-amino-2-hydroxy-4-methoxybenzoate + nitrite + ATP = cremeomycin + AMP + diphosphate + H2O
Comments:
- The enzyme, characterized from Streptomyces cremeus, catalyzes the last step in the biosynthesis of the ortho-diazoquinone cremeomycin.
Class: Ligases (EC 6.-.-.-) > Forming nitrogen-nitrogen bonds (EC 6.7.-.-) > Forming diazo bonds (EC 6.7.1.-)
Rhea reactions: 3-amino-2-hydroxy-4-methoxybenzoate + nitrite + ATP = cremeomycin + AMP + diphosphate + H2O (RHEA:69004)
Pathways recorded on its proteins:
- Antibiotic biosynthesis (1)

Swiss-Prot proteins (1 in 1 organisms):
- Streptomyces cremeus: creM (A0A0K2JLU1)
